Staphyloxanthin biosynthesis in Staphylococcus aureus (strain Newman)

Class: Carotenoid biosynthesis

Sub-pathway: staphyloxanthin from farnesyl diphosphate
Step 1 of 5: 4,4'-diapophytoene synthase, gene crtM (NWMN_2462), UniProt O07854, EC 2.5.1.96
  2 (2E,6E)-farnesyl diphosphate = 15-cis-4,4'-diapophytoene + 2 diphosphate [RHEA:31547] PMID:8002598
  Cofactors: Mg(2+)
  Function: Involved in the biosynthesis of the yellow-orange carotenoid staphyloxanthin, which plays a role in the virulence via its protective function against oxidative stress. Catalyzes the head-to-head condensation of two molecules of farnesyl diphosphate (FPP) into the colorless C(30) carotenoid 4,4'-diapophytoene (dehydrosqualene).
  Evidence for the pathway: experimental (PMID:16020541, PMID:11566453, PMID:8002598)
Step 2 of 5: 4,4'-diapophytoene desaturase (4,4'-diaponeurosporene-forming), gene crtN (NWMN_2461), UniProt O07855, EC 1.3.8.-
  15-cis-4,4'-diapophytoene + 3 FAD + 3 H(+) = all-trans-4,4'-diaponeurosporene + 3 FADH2 [RHEA:42800] PMID:10498735, PMID:11566453, PMID:8002598
  Regulation: Is inhibited by diphenylamine.
  Function: Involved in the biosynthesis of the yellow-orange carotenoid staphyloxanthin, which plays a role in the virulence via its protective function against oxidative stress. Catalyzes three successive dehydrogenation reactions that lead to the introduction of three double bonds into 4,4'-diapophytoene (dehydrosqualene), with 4,4'-diapophytofluene and 4,4'-diapo-zeta-carotene as intermediates, and 4,4'-diaponeurosporene (the major deep-yellow pigment in staphylococci strains) as the end product.
  Evidence for the pathway: experimental (PMID:16020541)
Step 3 of 5: 4,4'-diaponeurosporene oxygenase, gene crtP (NWMN_2464), UniProt Q53589, EC 1.14.99.-
  all-trans-4,4'-diaponeurosporene + 2 AH2 + 2 O2 = 4,4'-diaponeurosporenal + 2 A + 3 H2O [RHEA:56104]
  Cofactors: FAD
  Function: Involved in the biosynthesis of the yellow-orange carotenoid staphyloxanthin, which plays a role in the virulence via its protective function against oxidative stress. Catalyzes the oxidation of the terminal methyl side group of 4,4'-diaponeurosporene to form 4,4'-diaponeurosporen-4-al.
  Evidence for the pathway: experimental (PMID:16020541)
Step 4 of 5: 4,4'-diaponeurosporenoate glycosyltransferase, gene crtQ (NWMN_2463), UniProt Q53590, EC 2.4.1.-
  Location: Cell membrane; Multi-pass membrane protein
  Function: Catalyzes the glycosylation of 4,4'-diaponeurosporenoate, i.e. the esterification of glucose at the C1'' position with the carboxyl group of 4,4'-diaponeurosporenic acid, to form glycosyl-4,4'-diaponeurosporenoate. This is a step in the biosynthesis of staphyloxanthin, an orange pigment present in most staphylococci strains.
  Evidence for the pathway: experimental (PMID:16020541)
Step 5 of 5: Glycosyl-4,4'-diaponeurosporenoate acyltransferase, gene crtO (NWMN_2465), UniProt Q53588, EC 2.3.1.-
  Location: Cell membrane; Single-pass membrane protein
  Function: Catalyzes the acylation of glycosyl-4,4'-diaponeurosporenoate, i.e. the esterification of glucose at the C6'' position with the carboxyl group of the C(15) fatty acid 12-methyltetradecanoic acid, to yield staphyloxanthin. This is the last step in the biosynthesis of this orange pigment, present in most staphylococci strains.
  Evidence for the pathway: experimental (PMID:16020541)
